Kinetic measurements of one enzymatic reaction
Sus scrofa: galactoside 2-alpha-L-fucosyltransferase (EC 2.4.1.69), FUT2 (Q10982). Source: Enzymatic properties of the beta-galactoside alpha 1 leads to 2 fucosyltransferase from porcine submaxillary gland (PMID 7372640).
  forward direction; tissue submaxillary gland; cofactor Mn2+; rate law Rapid equilibrium random; pH 6, 37 °C; concentration(GDP-L-fucose) 1e-05 M, concentration(Mn2+) 0.02 M, Km(Methyl beta-D-galactoside) 0.018 M

Reaction: GDP-L-fucose + Methyl beta-D-galactoside <-> GDP + Methyl-2-alpha-L-fucopyranosyl-beta-D-galactoside (SABIO-RK)
MetaNetX Reaction: MNXR132539